Monitoring Hippo Signaling Pathway Activity Using a Luciferase-based Large Tumor Suppressor (LATS) Biosensor
Monitoring Hippo Signaling Pathway Activity Using a Luciferase-based Large Tumor Suppressor (LATS) Biosensor. Taha Azad, et al. J Vis Exp. 2018;(139):58416. PMC6235178, F1

In brief, in the Hippo pathway, upon activation by upstream regulators (e.g., cell-cell contact, nutrient stress, and extracellular matrix [ECM]), MST1/2 (MST; mammalian homologs of Drosophila Hippo) serine/threonine (S/T) kinases phosphorylate/activate adaptor proteins hMOB1 and WW45, as well as LATS1/2 (LATS) kinases which, subsequently, phosphorylate transcriptional co-activator YAP and its paralog TAZ at conserved HX(H/R/K)XX(S/T) (H, histidine; R, arginine; K, lysine; S, serine; T, threonine; X, any amino acids) motifs, including YAP-S127 and TAZ-S89. S127-phosphorylated YAP (YAP-pS127) and S89-phosphorylated TAZ (TAZ-pS89) are degraded by ubiquitination or bind to cytoplasmic protein 14-3-3 and are prevented from interacting with TEAD1-4 transcription factors in the nucleus to transactivate downstream genes involved in the cell proliferation and apoptosis (). Despite the tremendous interest in the Hippo pathway, few tools for measuring Hippo signaling exist and those that do have been historically limited to reporters of YAP/TAZ/TEAD transcriptional output. Indeed, until very recently, there were no tools for measuring the dynamics and activity of the Hippo signaling components in a quantitative, real-time, high-throughput, and non-invasive manner both in vitro and in vivo.

Automatic matches of the figure's words to Homo sapiens gene names (unchecked): MST1, SAV1, LATS1, LATS2
